lupeol biosynthesis

Source: MetaCyc pathway diagram

Identifier: PWY-112

Processes:
1. (3S)-2,3-epoxy-2,3-dihydrosqualene => lupeol
   catalysed by: lupeol/lupan-3β,20-diol synthase; RsM1; OSCBPW; lupeol synthase; triterpene synthase; multifunctional triterpene synthase; RsM2
